microRNA: dre-miR-21
Species: Danio rerio
Database: miRTarBase
Content: experimentally tested microRNA to target interactions; genes are those of the organism named

Repressed targets with strong evidence (1):
- spry2 (sprouty RTK signaling antagonist 2): GFP reporter assay, Luciferase reporter assay, qRT-PCR, Western blot (site UGACAGUGGAUUGGCAAAAACUG); PMID 23748970
